MNXR168448: Kdo2-lipid IVA palmitoleoyltransferase

Reaction: (9Z)-hexadecenoyl-[ACP] (MNXM1090227) + alpha-Kdo-(2->4)-alpha-Kdo-(2->6)-lipid IVA (E. coli) (MNXM1104740) = holo-[ACP] (MNXM1091285) + (9Z)-hexadecenoyl-(Kdo)2-lipid IVA (E. coli) (MNXM5385)
Not balanced or not checked.
Compounds:
- (9Z)-hexadecenoyl-[ACP] (MNXM1090227; rheaG:10800)
- alpha-Kdo-(2->4)-alpha-Kdo-(2->6)-lipid IVA (E. coli) (MNXM1104740; chebi:60365), C84H148N2O37P2, charge -6, SMILES CCCCCCCCCCC[C@@H](O)CC(=O)N[C@H]1[C@H](OC[C@H]2O[C@H](OP(=O)([O-])[O-])[C@H](NC(=O)C[C@H](O)CCCCCCCCCCC)[C@@H](OC(=O)C[C@H](O)CCCCCCCCCCC)[C@@H]2O)O[C@H](CO[C@]2(C(=O)[O-])C[C@@H](O[C@]3(C(=O)[O-])C[C@@H](O)[C@@H](O)[C@@H]([C@H](O)CO)O3)[C@@H](O)[C@@H]([C@H](O)CO)O2)[C@@H](OP(=O)([O-])[O-])[C@@H]1OC(=O)C[C@H](O)CCCCCCCCCCC
- holo-[ACP] (MNXM1091285; rheaG:9685)
- (9Z)-hexadecenoyl-(Kdo)2-lipid IVA (E. coli) (MNXM5385; chebi:61520), C100H176N2O38P2, charge -6, SMILES CCCCCC/C=C\CCCCCCCC(=O)O[C@H](CCCCCCCCCCC)CC(=O)N[C@H]1[C@H](OC[C@H]2O[C@H](OP(=O)([O-])[O-])[C@H](NC(=O)C[C@H](O)CCCCCCCCCCC)[C@@H](OC(=O)C[C@H](O)CCCCCCCCCCC)[C@@H]2O)O[C@H](CO[C@]2(C(=O)[O-])C[C@@H](O[C@]3(C(=O)[O-])C[C@@H](O)[C@@H](O)[C@@H]([C@H](O)CO)O3)[C@@H](O)[C@@H]([C@H](O)CO)O2)[C@@H](OP(=O)([O-])[O-])[C@@H]1OC(=O)C[C@H](O)CCCCCCCCCCC
EC numbers: 2.3.1.242 (Kdo2-lipid IVA palmitoleoyltransferase)

The same reaction in each source database:
- Rhea 44012: (9Z)-hexadecenoyl-[ACP] + alpha-Kdo-(2->4)-alpha-Kdo-(2->6)-lipid IVA (E. coli) = (9Z)-hexadecenoyl-(Kdo)2-lipid IVA (E. coli) + holo-[ACP]
